EC 2.7.1.140: inositol-tetrakisphosphate 5-kinase

Other names: 1D-myo-inositol-tetrakisphosphate 5-kinase
Class: Transferases (EC 2.-.-.-) > Transferring phosphorus-containing groups (EC 2.7.-.-) > Phosphotransferases with an alcohol group as acceptor (EC 2.7.1.-)
Reaction catalysed:
- 1D-myo-inositol 1,3,4,6-tetrakisphosphate + ATP = 1D-myo-inositol 1,3,4,5,6-pentakisphosphate + ADP + H(+)
Rhea reactions: 1D-myo-inositol 1,3,4,6-tetrakisphosphate + ATP = 1D-myo-inositol 1,3,4,5,6-pentakisphosphate + ADP + H(+) (RHEA:12717)
Comments:
- The enzyme from plants and yeast can also use Ins(1,2,3,4,6)P5 as a substrate.
Cofactors recorded on its proteins: Mg(2+) (3)
Pathways recorded on its proteins:
- Phospholipid metabolism; phosphatidylinositol metabolism (3)

Swiss-Prot proteins (7 in 6 organisms):
- Arabidopsis thaliana (Mouse-ear cress): IPK2a (Q9LY23), IPK2b (Q9FLT2)
- Homo sapiens (Human): IPMK (Q8NFU5)
- Mus musculus (Mouse): Ipmk (Q7TT16)
- Oryza sativa subsp. indica (Rice): IPK2 (A2X5H5)
- Oryza sativa subsp. japonica (Rice): IPK2 (Q6H545)
- Rattus norvegicus (Rat): Ipmk (Q99NI4)
